CCNB1 (Homo sapiens): relations recorded in Comparative Toxicogenomics Database
Pathway Commons computed the links between genes from records about chemicals. Many just mean that two genes share a chemical or a treatment in the cited papers.

CCNB1 has its expression controlled by BIRC5 [PMID 29541389]; BRCA1 [PMID 25522274]; CAB39L [PMID 29059232]; CAT [PMID 20673999]; CDKN1A [PMID 30885713]; CHEK1 [PMID 24650757]; CYP3A4 [PMID 33884520]; EGF; FGF2 [PMID 37664457]; GJA1 [PMID 28176351]; GSK3B [PMID 20540935]; HIF1A [PMID 34648812]; HMGA2 [PMID 27071802]; HSPA1A [PMID 20540935]; IDH3A [PMID 26961604]; IFNA1 [PMID 20370541]; IFNA13 [PMID 20370541]; IGF1R [PMID 23094148]; MAD2L1 [PMID 30885713]; MAPK1 [PMID 22230261]; MAPK14 [PMID 22230261]; MAPK8 [PMID 30885713]; MLH1 [PMID 23296099]; NAT10 [PMID 35877022]; PPARA [PMID 19710929].
CCNB1 has its expression controlled by TP53 [PMID 15016801, 15546879, 15710382, 16614167, 17982676, 19548002 and 2 more].
CCNB1 has its state changed by ABCB1 [PMID 15112361, 15861398, 16537896, 19009557]; ABCC10 [PMID 14646529, 19841739]; ABCG2 [PMID 16537896, 19232821]; AKR1B1 [PMID 16537896, 37257577]; CDK7 [PMID 7799941, 14646529]; CYP1A1 [PMID 20929267, 23296099]; CYP1A2 [PMID 20929267, 23296099]; CYP3A4 [PMID 20929267, 23296099]; MAPK1 [PMID 11242082, 12447691, 12524548, 20117088, 22230261, 22726437 and 5 more]; MAPK14 [PMID 17373649, 22230261]; SLC22A1 [PMID 19009557, 24947867]; SLC22A4 [PMID 16537896, 37453608]; SLC22A5 [PMID 16537896, 37453608]; SLC29A4 [PMID 16537896, 37453608]; SLC31A1 [PMID 21592546, 25594011]; SLC9A1 [PMID 16537896]; SLCO1A2 [PMID 19009557, 24947867]; SLCO1B1 [PMID 19009557, 24947867]; SLCO1B3 [PMID 19009557, 24947867]; SLCO2A1 [PMID 19009557, 24947867]; SLCO2B1 [PMID 19009557, 24947867]; SLCO5A1 [PMID 19009557, 24947867].
CCNB1 is affected by (+)-Tetrandrine [PMID 31255635]; (+)-catechin [PMID 24763279]; (-)-citrinin [PMID 30428381]; (-)-demecolcine [PMID 23649840]; (-)-epigallocatechin 3-gallate [PMID 22079256]; (1S)-bornane-2,3-dione [PMID 26658076]; (20R)-protopanaxadiol [PMID 31805304]; (S)-colchicine [PMID 21472861, 27769712]; (S)-naringenin [PMID 36235125]; (Z)-ligustilide [PMID 31765699]; 15-deoxy-delta(12,14)-prostaglandin J2 [PMID 15729575]; 17beta-estradiol [PMID 11861973, 17445807, 19167446, 21826169, 21980073, 22534328 and 6 more]; 2,2',4,4'-Tetrabromodiphenyl ether [PMID 26988655, 30796839, 31173147]; 2,4-dibromophenyl 2,4,6-tribromophenyl ether [PMID 30796839]; 2-(2-amino-3-methoxyphenyl)chromen-4-one [PMID 19038232, 22230261]; 2-methoxy-17beta-estradiol [PMID 16356831, 23967052]; 2-palmitoylglycerol [PMID 37199045]; 3,3'-diindolylmethane [PMID 22290291]; 4,4'-sulfonyldiphenol [PMID 27685785]; 4-amino-1,8-naphthalimide [PMID 25499136]; 4-phenylbutyric acid [PMID 36058351]; 5,7-dihydroxy-4'-methoxyflavone [PMID 36740148]; 5-aza-2'-deoxycytidine [PMID 17630775, 22534328]; 5-azacytidine [PMID 18720364, 20607034]; 5-fluorouracil [PMID 15205334, 15546879, 16557594, 17982676].
CCNB1 is affected by 6-O-methylguanine [PMID 29666243]; 6-oxocampestanol [PMID 32001316]; 9-Methoxycamptothecin [PMID 23369935]; AICA ribonucleotide [PMID 12730239]; Anthocyanins [PMID 27444805]; Archazolid B [PMID 25218289]; Arsenic [PMID 25868784, 36162444]; Arsenic Trioxide [PMID 12181429, 12783709, 12883267, 17530438, 19825857, 20458559 and 4 more]; Bisphenol A glycidylmethacrylate [PMID 20673999]; Copper [PMID 20971185, 30911355]; Diallyl sulfide [PMID 24650757]; Didymin [PMID 27899290]; Docetaxel [PMID 16731754]; Enterolactone [PMID 19167446]; GW 4064 [PMID 31437187]; Gamabufogenin [PMID 31610157]; Glyphosate [PMID 29890199]; Goe 6976 [PMID 17320279]; LY294002 [PMID 32877639, 34677630]; Licochalcone A [PMID 30055311]; Licochalcone B [PMID 35948134]; Longikaurin A [PMID 28801140]; Mitotane [PMID 18509009]; N-Nitrosopyrrolidine [PMID 32234424]; N-acetyl-L-cysteine [PMID 24909818, 28548367, 29128613].
CCNB1 is affected by N-benzyloxycarbonyl-L-leucyl-L-leucyl-L-leucinal [PMID 17373649]; N-methyl-4-phenylpyridinium [PMID 24810058]; NORCANTHARIDIN [PMID 34272796]; NS-398 [PMID 11504793]; Nicotine [PMID 20106947]; O-methyleugenol [PMID 32234424]; Panduratin A [PMID 16497706]; Pentoxifylline [PMID 8463339]; PhIP [PMID 16120219]; Pirarubicin [PMID 22580740]; Resveratrol [PMID 11577002, 11895924, 12392819, 17050787, 18089832, 19167446 and 7 more]; Rosiglitazone [PMID 15729575, 17077279]; SB 203580 [PMID 22230261]; SB-202190 [PMID 17373649, 20067818]; Salinomycin [PMID 34806536]; Selenium [PMID 11925459]; Silver [PMID 22546375, 27021274]; Tomentosin [PMID 17919456]; Triptolide [PMID 12533674]; Tryptanthrine [PMID 26341616]; Tylophorine [PMID 19284764]; U0126 [PMID 12710931, 19038232]; Vincristine [PMID 23649840]; Xanthatin [PMID 21568272]; Zinc deficiency [PMID 36162444].
CCNB1 is affected by acetylleucyl-leucyl-norleucinal [PMID 17373649]; acetylsalicylic acid [PMID 11906190, 19908241]; acrolein [PMID 32699268, 34958888]; aflatoxin B1 [PMID 19770486, 20106945, 32234424]; all-trans-retinoic acid [PMID 16517207, 22498432, 33167477]; alpha-naphthoflavone [PMID 25051199]; alpha-pinene [PMID 32699268]; alvocidib [PMID 10430095, 12517783, 15014036, 16731754, 20206141]; amiloride [PMID 9458082]; amsacrine [PMID 11774253]; anthra[1,9-cd]pyrazol-6(2H)-one [PMID 23212307]; antimycin A [PMID 12730239, 33512557]; apigenin [PMID 19397994, 26961604]; aristolochic acid A [PMID 17483316, 33212167]; arsenite(3-) [PMID 17373649, 20083129]; atrazine [PMID 18585445]; azathioprine [PMID 22623647]; baicalein [PMID 18025287]; belinostat [PMID 19606018]; benzene [PMID 15826604]; benzo[a]pyrene [PMID 16120219, 17942131, 20064835, 21632981, 22228805, 29126329 and 3 more]; benzo[a]pyrene diol epoxide I [PMID 19150397, 20018196, 20382639]; betulinic acid [PMID 33181113]; bexarotene [PMID 19067706]; bicalutamide [PMID 15887248].
CCNB1 is affected by bis(2-chloroethyl) sulfide [PMID 25102026, 33491125]; bisphenol A [PMID 21786754, 21826169, 24909818, 25181051, 26982218, 27979917 and 10 more]; bortezomib [PMID 19074855, 20367638]; brassinolide [PMID 20833159]; bucladesine [PMID 22534328]; butane-2,3-dione [PMID 37399938]; cadmium atom [PMID 21120746, 24376830, 27071802, 28176351]; cadmium dichloride [PMID 26385184]; caffeine [PMID 19038232]; calcitriol [PMID 21592394]; calycosin [PMID 24455688]; camptothecin [PMID 16061681, 23376119, 30851366, 30885713, 31255635]; cannabidiol [PMID 32992648, 36519830]; capsaicin [PMID 19939880]; casticin [PMID 29098808]; celecoxib [PMID 19846907]; chelator [PMID 30911355]; chromium(6+) [PMID 21670593]; chrysin [PMID 18331776, 19397994]; ciprofloxacin [PMID 10741713]; cisplatin [PMID 9098629, 19548002, 20195699, 21216935, 21592546, 21858171 and 4 more]; citric acid [PMID 27021274]; cobalt dichloride [PMID 19320972, 19376846, 24386269]; copper(II) oxide [PMID 22077320]; copper(II) sulfate [PMID 19549813].
CCNB1 is affected by coumestrol [PMID 19167446]; crocidolite asbestos [PMID 25351596]; cryptolepine [PMID 16120219]; cucurbitacin I [PMID 24858077]; curcumin [PMID 17148446, 18719366, 19401701]; cyclosporin A [PMID 17942131, 20106945, 21632981, 25562108]; cytochalasin B [PMID 27640744]; deguelin [PMID 33512557]; deoxynivalenol [PMID 34677630]; desferrioxamine B [PMID 11468187]; desloratadine [PMID 36617552]; dexamethasone [PMID 23137833]; diallyl disulfide [PMID 16691315, 19202565]; diallyl trisulfide [PMID 19823037, 20143254, 24415872, 34995734]; dibutyl phthalate [PMID 17361019, 23242528, 28973377]; dicrotophos [PMID 28302478]; diethyl sulfate [PMID 23887207]; digitoxin [PMID 22037315]; dioscin [PMID 29990575]; dioxygen [PMID 19825857, 32992648, 34648812]; disodium selenite [PMID 24383545, 28757135]; dorsomorphin [PMID 23274516]; doxorubicin [PMID 15141020, 15205334, 16537896, 17320279, 17893511, 20222868 and 3 more]; ellipticine [PMID 16027529, 21843585]; enzalutamide [PMID 32805266].
CCNB1 is affected by erlotinib hydrochloride [PMID 29274334]; etoposide [PMID 16120219]; farnesol [PMID 17138864]; fenpyroximate [PMID 33512557]; fisetin [PMID 21216935, 28181380]; flavanones [PMID 21616090]; flurbiprofen [PMID 11687965]; folic acid [PMID 24657277]; formaldehyde [PMID 23649840]; formononetin [PMID 28414026]; fulvestrant [PMID 12154049, 17445807]; gemcitabine [PMID 11504793, 20103597]; genistein [PMID 10601582, 18214933, 18847459, 19038232]; geraniol [PMID 17138864, 21371438]; gingerol [PMID 28249781]; gossypin [PMID 30536456]; hellebrigenin [PMID 24954031]; hydrogen peroxide [PMID 20044591, 21179406]; hydroxyurea [PMID 11468187]; indometacin [PMID 11504793]; inuviscolide [PMID 17919456]; isosilybin A [PMID 18435416]; isovitexin 8-C-beta-glucoside [PMID 21803027]; ivermectin [PMID 32959892]; kaempferol [PMID 18331776, 19397994].
CCNB1 is affected by lead(0) [PMID 28903495]; leflunomide [PMID 24136188, 28988120]; lucanthone [PMID 21148553]; luteolin [PMID 18331776, 19397994, 22926442]; luteolin 7-O-beta-D-glucoside [PMID 34165247]; malathion [PMID 30769050]; mangiferin [PMID 20518311]; manumycin A [PMID 25051199]; mechlorethamine [PMID 8463339]; medroxyprogesterone acetate [PMID 22534328]; melatonin [PMID 21108658]; metformin [PMID 29309887]; methotrexate [PMID 19548002, 24657277]; methyl methanesulfonate [PMID 23649840, 26011545]; methylparaben [PMID 24481588, 31745603, 33358972]; mitomycin C [PMID 12760830, 18647660]; morin [PMID 28689916]; myricetin [PMID 19397994]; nickel atom [PMID 25583101]; niclosamide [PMID 28284560]; nocodazole [PMID 21670593, 28412508]; norwogonin [PMID 32862589]; ochratoxin A [PMID 20060447, 22230261, 30428381, 36058351]; omacetaxine mepesuccinate [PMID 31726078]; organotin compound [PMID 32525019].
CCNB1 is affected by osthole [PMID 31870840]; oxaliplatin [PMID 15204521, 19735649]; ozone [PMID 32699268, 32992648]; paclitaxel [PMID 10430095, 14646529, 16356831, 18516295, 24748653, 27378817 and 4 more]; palbociclib [PMID 22869556]; paracetamol [PMID 22230336]; perfluorononanoic acid [PMID 32588087]; perfluorooctanoic acid [PMID 23427857, 25868421, 32068100, 32320774, 35346789, 36152675]; perillyl alcohol [PMID 17138864]; phenethyl caffeate [PMID 16085347]; phenethyl isothiocyanate [PMID 26678675]; phytosphingosine [PMID 37956922]; picoxystrobin [PMID 33512557]; pioglitazone [PMID 15729575]; pirinixic acid [PMID 19710929]; piroxicam [PMID 21858171]; poly(ethylene glycol) [PMID 27021274]; potassium bromate [PMID 20067818]; potassium chromate [PMID 22079256]; progesterone [PMID 18037150, 18070364, 19000923, 19690047, 20726854]; propanal [PMID 26079696]; propofol [PMID 28804952]; propylparaben [PMID 24481588, 33358972]; pyrimidifen [PMID 33512557]; quercetin [PMID 10601582, 16049707, 18331776, 19009557, 19397994, 20803121 and 4 more].
CCNB1 is affected by quercetin 3,4'-dimethyl ether [PMID 21229608]; quinoline [PMID 18645022]; quinolines [PMID 15826604]; raloxifene hydrochloride [PMID 12154049, 17445807]; retinoid [PMID 19067706]; riboflavin [PMID 20848206]; ribonucleotide; rigosertib [PMID 19029951, 25316768, 25472472]; rimonabant [PMID 19479993]; ritonavir [PMID 19386116]; romidepsin [PMID 15014036]; rotenone [PMID 33512557]; silibinin [PMID 18435416, 25868784]; silicon dioxide [PMID 25351596, 29341224]; silicon molecular entity [PMID 23620807]; silver(1+) nitrate [PMID 22831968]; sodium arsenite [PMID 12016162, 16338954, 16614167, 18501396, 21642427, 29039521 and 4 more]; sodium azide [PMID 12730239]; sterigmatocystin [PMID 23296099]; sulfonamide [PMID 15826604]; sulforaphane [PMID 15231455, 31838189]; sulindac [PMID 11906190]; sunitinib [PMID 31533062]; temozolomide [PMID 23522185, 31758290]; testosterone [PMID 21592394].
CCNB1 is affected by tetrathiomolybdate(2-) [PMID 37290678]; thalidomide [PMID 18720364]; thapsigargin [PMID 22378314]; thimerosal [PMID 16649253]; thymoquinone [PMID 32112862]; titanium dioxide [PMID 30910687]; topotecan [PMID 23376119]; trabectedin [PMID 15961672]; triazoles [PMID 32217108]; tributylstannane [PMID 26961604]; trichostatin A [PMID 15901671, 16009488, 19606018, 23770000]; troglitazone [PMID 15729575, 19140230, 19908241, 20540935]; tunicamycin [PMID 29453283]; tyrphostin AG 1478 [PMID 26385184]; valproic acid [PMID 25979313, 29154799]; vemurafenib [PMID 27169980]; volatile organic compound [PMID 32699268]; vorinostat [PMID 17417771]; wortmannin [PMID 26385184]; xanthohumol [PMID 35229981]; zidovudine [PMID 20370541]; zoledronic acid [PMID 20977926].
CCNB1 is in a complex with CDK1 [PMID 7903056, 8070405, 10716937, 11331587, 12006500, 12124778 and 3 more]; CDK2; ELAVL1; NFYA; RBL2.